Automatic matches of the figure's words to Homo sapiens gene names (unchecked): CCS, ATOX1, ATP7B, COX17, SOD1, SLC25A3, ATP7A, SCO1, COX11, COA6, SCO2

Caption: The intracellular transport pathway of copper. STEAP, Six-transmembrane epithelial antigen of the prostate; GSH, glutathione; CCS, copper chaperone for superoxide dismutase; MT1, metallothionein-1; CTR1, copper transporter 1; ATOX1, antioxidant protein 1; ATP7A, ATPase copper-transporting α; TGN, trans-Golgi network; COA6, cytochrome c oxidase assembly factor 6; SCO1, synthesis of cytochrome c oxidase 1; COX11, cytochrome c oxidase assembly protein 11; SLC25A3, solute carrier family 25 member 3
Paper: Harnessing copper: Innovative approaches to combat neurodegenerative diseases and cancer (Review). Tao Duan, et al. Int J Mol Med. 2026 Jan;57(1). PMC12594514, F2
Pathway figure: Intracellular transport pathway of copper
